Therapeutic targeting of innate immune and inflammatory pathways during SARS-CoV-2 infection
SARS-CoV-2 innate immune recognition and implications for respiratory health. Vandana Anang, et al. Cytokine Growth Factor Rev. 2025 Dec;86(NA). PMC12670169, F2

Therapeutic targeting of innate immune and inflammatory pathways during SARS-CoV-2 infection. Alveolar epithelial cells release DAMPs (Damage-associated molecular patterns) such as High Mobility Group Box 1 (HMGB1) and mitochondrial DNA (mtDNA). These DAMPs create a self-perpetuating pathogenic loop by engaging TLR2/4 (on the endothelium) and the NLRP3 inflammasome (in alveolar macrophages), leading to massive and uncontrolled production of pro-inflammatory cytokines. Additionally, DAMPs-driven activation massively amplifies the release of a diverse array of pro-inflammatory cytokines (IL-17A, IL-18, IL-1β, TNF-α, IL-6) and type I/III interferons. This leads to a cytokine storm, which drives systemic inflammation and multi-organ failure. The figure also highlights key therapeutic intervention points (marked by T in red circle) targeting pro-inflammatory cytokines, the JAK/STAT signaling pathway, DAMP sensors (TLR2/4 and NLRP3), TLR receptor inhibitors, and type I/III IFNs, to break this hyper-inflammatory feedback loop

Possible Homo sapiens genes, matched automatically to the figure's text: TLR2, TLR4, HMGB1, NLRP3
